Reaction: H+ + Xanthine <-> H+ + Xanthine (SABIO-RK)

Escherichia coli: enzyme, xanP (P0AGM9). Source: Cloning and functional characterization of two bacterial members of the NAT/NCS2 family in Escherichia coli (PMID 16096267).
  - Xanthine + H+ => H+ + Xanthine; rate law Michaelis-Menten; recombinant; 25 °C; Km(Xanthine) 2.9e-06 ± 5e-07 M, Vmax 9.833e-09 ± 2.333e-09 mol s^-1 g^-1, Vmax/Km(Xanthine) 0.003383 l g^-1 s^-1, concentration(Xanthine) 1e-07 to 0.0001 M
  - H+ + Xanthine => H+ + Xanthine; rate law Michaelis-Menten; recombinant; 25 °C; Vmax/Km(Xanthine) 0.003733 l g^-1 s^-1, Vmax 1.417e-08 ± 1e-09 mol s^-1 g^-1, Km(Xanthine) 3.8e-06 ± 6e-07 M, concentration(Xanthine) 1e-07 to 0.0001 M
Escherichia coli: enzyme, xanQ (P67444). Source: Cloning and functional characterization of two bacterial members of the NAT/NCS2 family in Escherichia coli (PMID 16096267).
  - H+ + Xanthine => H+ + Xanthine; rate law Michaelis-Menten; recombinant; 25 °C; Km(Xanthine) 4.2e-06 ± 7e-07 M, Vmax/Km(Xanthine) 0.02523 l g^-1 s^-1, Vmax 1.06e-07 ± 8.667e-09 mol s^-1 g^-1, concentration(Xanthine) 1e-07 to 0.0001 M
  - H+ + Xanthine => H+ + Xanthine; rate law Michaelis-Menten; recombinant; 25 °C; Vmax 1.057e-07 ± 9.333e-09 mol s^-1 g^-1, Vmax/Km(Xanthine) 0.02297 l g^-1 s^-1, Km(Xanthine) 4.6e-06 ± 3e-07 M, concentration(Xanthine) 1e-07 to 0.0001 M